MNXR172192: reaction in the MetaNetX namespace

Reaction: 1-Pyrroline-4S-hydroxy-2-carboxylate (MNXM1099670) + NADPH (MNXM738702) = NADP(+) (MNXM5) + cis-4-hydroxy-L-proline (MNXM90406)
Not balanced or not checked.
EC numbers: 1.5.1

The same reaction in each source database:
- SABIO-RK 14303: H+ + NADPH + 1-Pyrroline-4S-hydroxy-2-carboxylate = NADP+ + cis-4-Hydroxy-L-proline
